SynGO synapse annotation of Glra2
Organism: Mus musculus
Type: Gene Ontology causal activity model
Rationale: "Group II cells showed glycinergic sIPSCs and glycine induced currents in wild-type, Glra1spd-ot and Glra3-/- mice (τ~25 ms); however, glycinergic currents were absent in group II cells of Glra2-/- mice ... We propose that GlyRs of group II cells are dominated by the α2 subunit".. Experimental description: "Glycinergic input of widefield, displaced amacrine cells of the mouse retina"

Annotated activities:
1. transmitter-gated monoatomic ion channel activity involved in regulation of postsynaptic membrane potential, enabled by Glra2 [PMID 19528249]
   occurs in: glycinergic synapse (part of retina) [PMID 19528249]

Gene products: Glra2